Cyclacillin Action Pathway (SMP0125925, PW127497)

Organism: Streptococcus pneumoniae (strain ATCC BAA-255 / R6)
Category: Metabolite Pathway / Drug Action

Summary:
Cyclacillin, a penicillin, is a cyclohexylamido analog of penicillanic acid. Cyclacillin is bactericidal and binds to specific penicillin-binding proteins, thereby inhibiting transpeptidation during peptidoglycan synthesis. This leads to an interruption of the bacterial cell wall, causing instability of bacterial cell wall and results in cell lysis. Cyclacillin is beta-lactamase susceptible.

Proteins:
Penicillin-binding protein 1A

Genes in the diagram:
pbpA

Compounds and other labels in the diagram:
Cyclacillin; D-Alanine; D-Aspartic acid; Penicillin; Peptide

References:
PMID 7447421